Pathway figure: Stimulation of RNA Polymerase II ubiquitination and degradation by yeast mRNA 3’-end processing factors is a conserved DNA damage response in eukaryotes
Paper: Stimulation of RNA Polymerase II ubiquitination and degradation by yeast mRNA 3’-end processing factors is a conserved DNA damage response in eukaryotes. Jason N. Kuehner, et al. DNA Repair (Amst). ;57:151-160. PMC5584588, F7
Automatic matches of the figure's words to Homo sapiens gene names (unchecked): UBA1, CUL3, RBX1
Automatic matches of the figure's words to Mus musculus gene names (unchecked): Uba1, Cul3, Rbx1

Caption: Ultraviolet light (UV) creates lesions in DNA (X) that stall the elongating RNA Polymerase II (Pol II) transcription complex. During prolonged stalling, the last resort pathway leads to Pol II mono-ubiquitination (Pol II-Ub) and poly-ubiquitination (Pol II-Ubn), resulting in Pol II degradation and providing DNA repair factors with access to the lesion. RNA processing factors (CFIA and CPF) co-transcriptionally associate with Pol II prior to recognition of RNA sequences at the p(A) 3’-end processing site. Additionally, we propose that CFIA and CPF promote ubiquitination and degradation of stalled Pol II, followed by DNA repair via a TC-NER independent pathway.
